Nms
Organism: Mus musculus
Protein name: Neuromedin-S

Receptors in cell-cell communication lists:
1. Nmur1 (Neuromedin-U receptor 1): listed by Baccin 2020, Cain 2020, CellChatDB v2, CellTalkDB, ConnectomeDB2025, LIANA mouse consensus, NicheNet v1, OmniPath ligrecextra, Skelly 2018; NMU signalling; secreted signaling; inferred from the human pair; stimulation; secreted ligand; curators' verdict: not expressed; PMID 29288685, 15635449, 35440625
2. Nmur2 (Neuromedin-U receptor 2): listed by Baccin 2020, Cain 2020, CellChatDB v2, CellTalkDB, ConnectomeDB2025, LIANA mouse consensus, NicheNet v1, OmniPath ligrecextra, Skelly 2018; NMU signalling; secreted signaling; inferred from the human pair; stimulation; secreted ligand; curators' verdict: not expressed; PMID 29288685, 15635449, 35440625
3. Mtnr1a (Melatonin receptor type 1A): listed by LIANA mouse consensus, NicheNet v1, OmniPath ligrecextra; predicted; PMID 32196115
4. Adra2a (Alpha-2A adrenergic receptor): listed by LIANA mouse consensus, OmniPath ligrecextra; PMID 32196115
5. Ackr3 (Atypical chemokine receptor 3): listed by NicheNet v1; predicted
6. Agtr1a (Type-1 angiotensin II receptor A): listed by NicheNet v1; predicted
7. Agtr2 (Type-2 angiotensin II receptor): listed by NicheNet v1; predicted
8. Aplnr (Apelin receptor): listed by NicheNet v1; predicted
9. Avpr1a (Vasopressin V1a receptor): listed by NicheNet v1; predicted
10. Avpr1b (Vasopressin V1b receptor): listed by NicheNet v1; predicted
11. Bdkrb1 (B1 bradykinin receptor): listed by NicheNet v1; predicted
12. Bdkrb2 (B2 bradykinin receptor): listed by NicheNet v1; predicted
13. C3ar1 (C3a anaphylatoxin chemotactic receptor): listed by NicheNet v1; predicted
14. C5ar1 (C5a anaphylatoxin chemotactic receptor 1): listed by NicheNet v1; predicted
15. Cckar (Cholecystokinin receptor type A): listed by NicheNet v1; predicted
16. Cckbr (Gastrin/cholecystokinin type B receptor): listed by NicheNet v1; predicted
17. Ccr1 (C-C chemokine receptor type 1): listed by NicheNet v1; predicted
18. Ccr10 (C-C chemokine receptor type 10): listed by NicheNet v1; predicted
19. Ccr2 (C-C chemokine receptor type 2): listed by NicheNet v1; predicted
20. Ccr3 (Probable C-C chemokine receptor type 3): listed by NicheNet v1; predicted
21. Ccr4 (C-C chemokine receptor type 4): listed by NicheNet v1; predicted
22. Ccr5 (C-C chemokine receptor type 5): listed by NicheNet v1; predicted
23. Ccr6 (C-C chemokine receptor type 6): listed by NicheNet v1; predicted
24. Ccr7 (C-C chemokine receptor type 7): listed by NicheNet v1; predicted
25. Ccr8 (C-C chemokine receptor type 8): listed by NicheNet v1; predicted
26. Ccr9 (C-C chemokine receptor type 9): listed by NicheNet v1; predicted
27. Cxcr1 (C-X-C chemokine receptor type 1): listed by NicheNet v1; predicted
28. Cxcr2 (C-X-C chemokine receptor type 2): listed by NicheNet v1; predicted
29. Cxcr3 (C-X-C chemokine receptor type 3): listed by NicheNet v1; predicted
30. Cxcr4 (C-X-C chemokine receptor type 4): listed by NicheNet v1; predicted
31. Cxcr5 (C-X-C chemokine receptor type 5): listed by NicheNet v1; predicted
32. Cxcr6 (C-X-C chemokine receptor type 6): listed by NicheNet v1; predicted
33. Ednra (Endothelin-1 receptor): listed by NicheNet v1; predicted
34. Ednrb (Endothelin receptor type B): listed by NicheNet v1; predicted
35. F2r (Proteinase-activated receptor 1): listed by NicheNet v1; predicted
36. F2rl1 (Proteinase-activated receptor 2): listed by NicheNet v1; predicted
37. F2rl2 (Proteinase-activated receptor 3): listed by NicheNet v1; predicted
38. F2rl3 (Proteinase-activated receptor 4): listed by NicheNet v1; predicted
39. Fpr1 (N-formyl peptide receptor 1): listed by NicheNet v1; predicted
40. Fpr2 (Formyl peptide receptor 2): listed by NicheNet v1; predicted
41. G5E8D5: listed by OmniPath ligrecextra; PMID 32196115
42. Galr1 (Galanin receptor type 1): listed by NicheNet v1; predicted
43. Galr2 (Galanin receptor type 2): listed by NicheNet v1; predicted
44. Galr3 (Galanin receptor type 3): listed by NicheNet v1; predicted
45. Gcgr (Glucagon receptor): listed by NicheNet v1; predicted
46. Ghsr (Growth hormone secretagogue receptor type 1): listed by NicheNet v1; predicted
47. Gnrhr (Gonadotropin-releasing hormone receptor): listed by NicheNet v1; predicted
48. Grm4 (Metabotropic glutamate receptor 4): listed by NicheNet v1; predicted
49. Grm7 (Metabotropic glutamate receptor 7): listed by LIANA mouse consensus
50. Grpr (Gastrin-releasing peptide receptor): listed by NicheNet v1; predicted
51. Hcrtr1 (Orexin/Hypocretin receptor type 1): listed by NicheNet v1; predicted
52. Hcrtr2 (Orexin receptor type 2): listed by NicheNet v1; predicted
53. Hrh1 (Histamine H1 receptor): listed by NicheNet v1; predicted
54. Hrh3 (Histamine H3 receptor): listed by NicheNet v1; predicted
55. Hrh4 (Histamine H4 receptor): listed by NicheNet v1; predicted
56. Htr1a (5-hydroxytryptamine receptor 1A): listed by NicheNet v1; predicted
57. Htr1b (5-hydroxytryptamine receptor 1B): listed by NicheNet v1; predicted
58. Htr1d (5-hydroxytryptamine receptor 1D): listed by NicheNet v1; predicted
59. Htr1f (5-hydroxytryptamine receptor 1F): listed by NicheNet v1; predicted
60. Htr2a (5-hydroxytryptamine receptor 2A): listed by NicheNet v1; predicted
61. Htr2b (5-hydroxytryptamine receptor 2B): listed by NicheNet v1; predicted
62. Htr2c (5-hydroxytryptamine receptor 2C): listed by NicheNet v1; predicted
63. Htr5a (5-hydroxytryptamine receptor 5A): listed by NicheNet v1; predicted
64. Kiss1r (KiSS-1 receptor): listed by NicheNet v1; predicted
65. Lpar1 (Lysophosphatidic acid receptor 1): listed by NicheNet v1; predicted
66. Lpar2 (Lysophosphatidic acid receptor 2): listed by NicheNet v1; predicted
67. Lpar4 (Lysophosphatidic acid receptor 4): listed by NicheNet v1; predicted
68. Mchr1 (Melanin-concentrating hormone receptor 1): listed by NicheNet v1; predicted
69. Mtnr1b (Melatonin receptor type 1B): listed by NicheNet v1; predicted
70. Nmbr (Neuromedin-B receptor): listed by NicheNet v1; predicted
71. Npbwr1 (Neuropeptides B/W receptor type 1): listed by NicheNet v1; predicted
72. Npffr1: listed by NicheNet v1; predicted
73. Npffr2 (Neuropeptide FF receptor 2): listed by NicheNet v1; predicted
74. Npsr1 (Neuropeptide S receptor): listed by NicheNet v1; predicted
75. Npy1r (Neuropeptide Y receptor type 1): listed by NicheNet v1; predicted
76. Npy2r (Neuropeptide Y receptor type 2): listed by NicheNet v1; predicted
77. Npy4r (Neuropeptide Y receptor type 4): listed by NicheNet v1; predicted
78. Npy5r (Neuropeptide Y receptor type 5): listed by NicheNet v1; predicted
79. Ntsr1 (Neurotensin receptor type 1): listed by NicheNet v1; predicted
80. Ntsr2 (Neurotensin receptor type 2): listed by NicheNet v1; predicted
81. Oprd1 (Delta-type opioid receptor): listed by NicheNet v1; predicted
82. Oprk1 (Kappa-type opioid receptor): listed by NicheNet v1; predicted
83. Oprl1 (Nociceptin receptor): listed by NicheNet v1; predicted
84. Oprm1 (Mu-type opioid receptor): listed by NicheNet v1; predicted
85. Oxtr (Oxytocin receptor): listed by NicheNet v1; predicted
86. P2ry14 (P2Y purinoceptor 14): listed by NicheNet v1; predicted
87. Prokr1 (Prokineticin receptor 1): listed by NicheNet v1; predicted
88. Prokr2 (Prokineticin receptor 2): listed by NicheNet v1; predicted
89. Ptgdr2 (Prostaglandin D2 receptor 2): listed by NicheNet v1; predicted
90. Qrfpr (Pyroglutamylated RF-amide peptide receptor): listed by NicheNet v1; predicted
91. Rxfp3 (Relaxin-3 receptor 1): listed by NicheNet v1; predicted
92. Rxfp4 (Relaxin-3 receptor 2): listed by NicheNet v1; predicted
93. Sstr1 (Somatostatin receptor type 1): listed by NicheNet v1; predicted
94. Sstr2 (Somatostatin receptor type 2): listed by NicheNet v1; predicted
95. Sstr3 (Somatostatin receptor type 3): listed by NicheNet v1; predicted
96. Sstr4 (Somatostatin receptor type 4): listed by NicheNet v1; predicted
97. Sstr5 (Somatostatin receptor type 5): listed by NicheNet v1; predicted
98. Tacr1 (Substance-P receptor): listed by NicheNet v1; predicted
99. Tacr2 (Substance-K receptor): listed by NicheNet v1; predicted
100. Tacr3 (Neuromedin-K receptor): listed by NicheNet v1; predicted
101. Trhr (Thyrotropin-releasing hormone receptor): listed by NicheNet v1; predicted
102. Uts2r (Urotensin-2 receptor): listed by NicheNet v1; predicted
103. Xcr1 (Chemokine XC receptor 1): listed by NicheNet v1; predicted